Pathway figure: BCR signaling pathway and BTKis resistance in CLL
Paper: Treatment Refractoriness in Chronic Lymphocytic Leukemia: Old and New Molecular Biomarkers. Nawar Maher, et al. Int J Mol Sci. 2023 Jun;24(12). PMC10299596, F1
Text mining of the figure suggests these Homo sapiens genes: SRC, BCR, LYN, SYK, BTK, BLNK, PLCG2, MTOR

Caption: BCR signaling pathway and BTKis resistance in CLL. Upon antigen binding, the B cell receptor initiates the formation of a signaling complex through the phosphorylation of immunoreceptor-based activation motif (ITAM) residues on the cytoplasmic tails of CD79A(Igα) and CD79B(Igβ) proteins. This event activates SYK, which then triggers the activation of BTK, PLCγ2, and PI3K. The downstream signaling response includes PKC activation and Ca2+ mobilization and Akt activation, leading to the promotion of transcript factors NF-κB, ERK1/2, NFAT, and mTOR. This signaling cascade can be effectively inhibited by BTK inhibitors. However, BTK and PLCγ2 point mutations can result in BTKi resistance
